# The Very Long Chain Fatty Acid Elongase (VLCFA-E) Family (TC 8.A.221)

Transporter Classification Database family. Class 8: Accessory Factors Involved in Transport; subclass 8.A: Auxiliary transport proteins.

The Very Long Chain Fatty Acid Elongase (VLCFA-E) Family These integral membrane enzymes catalyze the first and rate-limiting reaction of the four reactions that constitute the long-chain fatty acid elongation cycle. This endoplasmic reticulum (ER)-bound enzymatic process allows the addition of 2 carbons to the chain of long- and very long-chain fatty acids (VLCFAs) per cycle (Leonard et al. 2000). The fatty acid elongase ELOVL5 is part of a protein family of multipass transmembrane proteins that reside in the endoplasmic reticulum (ER) where they catalyze long-chain fatty acid elongation. A missense variant (c.689G>T, p.Gly230Val) in ELOVL5 (of 299 aas and 7 TMSs) causes Spinocerebellar Ataxia subtype 38 (SCA38), a neurodegenerative disorder characterized by autosomal dominant inheritance, cerebellar Purkinje cell demise and adult-onset ataxia (Ferrero et al. 2023). This presumably alters the activities of several transporters in the ER and the plasma membrane.